Relations of Homo sapiens TFF1 in Comparative Toxicogenomics Database, through Pathway Commons
Gene-to-gene relations here were derived automatically, often by joining two papers through a shared chemical. They need not mean that one gene acts on the other.

TFF1 changes the state of MAPK10 [PMID 21420390]; MAPK8 [PMID 21420390].
TFF1 has its expression controlled by AHR [PMID 9166778, 22071320, 22235307, 31957441]; AREG [PMID 31059536]; ARNT [PMID 22235307]; BCL2 [PMID 15033812]; CARM1 [PMID 14631847, 14675539, 16009131, 16087863, 20360387, 22056668 and 2 more]; EGF; ESR1 [PMID 10073575, 11250900, 11971969, 12466272, 14631847, 14675539 and 16 more]; ESR2 [PMID 18310284]; ESRRA; ESRRB; ESRRG; GSN [PMID 14754635, 22403704]; NRIP1 [PMID 22071320]; PPARG [PMID 35588983]; PRKCD; STS [PMID 31217279]; TP53 [PMID 15016801].
TFF1 has its state changed by ADCYAP1 [PMID 7733904, 20360387]; ADIPOQ [PMID 8168101, 14617632, 16972788, 17157789, 17872378, 18931039 and 11 more]; ADRB1 [PMID 11562432, 12761341, 14502278, 14730417, 15060759, 17200720 and 3 more]; ADRB2 [PMID 10516654, 10952688, 11562432, 12920204, 14730417, 16036225 and 7 more]; ADRB3 [PMID 10952688, 14730417, 20360387]; AHR [PMID 22071320, 24299737]; AKR1C3 [PMID 8168101, 14617632, 16972788, 17157789, 17872378, 19010312 and 11 more]; ARNT [PMID 24299737]; AVP [PMID 20360387, 20683494]; AVPR2 [PMID 20360387, 20683494, 33638691]; BMP15 [PMID 8168101, 14617632, 16972788, 17157789, 17872378, 19698761 and 10 more]; BMP2 [PMID 8168101, 14617632, 16972788, 17157789, 17872378, 19698761 and 10 more]; CALCA [PMID 15297469, 17295025, 18463244, 20360387]; CGA [PMID 8168101, 14617632, 16972788, 17157789, 17872378, 19501113 and 16 more]; CGB3 [PMID 8168101, 8263139, 14617632, 16972788, 17157789, 17872378 and 18 more]; CGB5 [PMID 8168101, 8263139, 14617632, 16972788, 17157789, 17872378 and 18 more]; CGB8 [PMID 8168101, 8263139, 14617632, 16972788, 17157789, 17872378 and 18 more]; CNR1 [PMID 10422789, 11730719, 17953657, 20360387, 27429655]; CNR2 [PMID 17558435, 20360387, 27429655]; COMT [PMID 8168101, 14617632, 15288375, 16972788, 17157789, 17872378 and 10 more]; CRH [PMID 20360387, 20702571]; CRHR1 [PMID 20360387, 20702571]; CXCL8 [PMID 16972788, 28238931]; CYP19A1 [PMID 8168101, 9435150, 14617632, 16024248, 16030167, 16054388 and 18 more]; CYP1A1 [PMID 8168101, 14617632, 16972788, 17157789, 17872378, 19698761 and 10 more].
TFF1 has its state changed by CYP27A1 [PMID 8443234, 8496670, 9215552, 9660774, 11408283, 11714861 and 9 more]; CYP2C19 [PMID 8168101, 9714305, 14617632, 16972788, 17157789, 17872378 and 10 more]; DRD1 [PMID 20360387]; DRD2 [PMID 17958328, 20360387]; ESR1 [PMID 8168101, 14617632, 16061840, 16972788, 17157789, 17872378 and 11 more]; ESR2 [PMID 19766106, 20360387]; ESRRA [PMID 8168101, 14617632, 16972788, 17157789, 17872378, 19698761 and 10 more]; FGF8 [PMID 8168101, 14617632, 16972788, 17157789, 17872378, 19698761 and 9 more]; FGF9 [PMID 8168101, 14617632, 16972788, 17157789, 17872378, 19698761 and 10 more]; FSHB [PMID 8168101, 8263139, 14617632, 16972788, 17028438, 17157789 and 26 more]; FSHR [PMID 20360387]; GCG [PMID 20360387, 25191754]; GDF9 [PMID 8168101, 14617632, 16972788, 17157789, 17872378, 19698761 and 10 more]; GHRH [PMID 20360387, 22308467]; GIP [PMID 20360387, 25191754]; GIPR [PMID 20360387, 25191754]; GLP1R [PMID 20360387, 25191754]; GNAL [PMID 15598656, 20360387]; GNAS [PMID 11895442, 15598656, 20360387]; GPBAR1 [PMID 17963371, 20360387]; GSN [PMID 20540524]; HCAR2 [PMID 17124637, 20360387, 20655299]; HCAR3 [PMID 19237584, 20360387]; HRH1 [PMID 2419744, 20360387]; HRH2 [PMID 9187264, 9681472, 12065605, 20360387].
TFF1 has its state changed by HSD17B1 [PMID 8168101, 14617632, 16054388, 16972788, 17157789, 17872378 and 11 more]; HSD17B12 [PMID 8168101, 14617632, 16166196, 16972788, 17157789, 17280614 and 12 more]; HSD17B2 [PMID 8168101, 14617632, 16054388, 16972788, 17157789, 17872378 and 10 more]; HSD17B4 [PMID 8168101, 14617632, 16054388, 16972788, 17157789, 17872378 and 10 more]; HSD17B7 [PMID 8168101, 14617632, 16054388, 16972788, 17157789, 17872378 and 10 more]; HSPA1A [PMID 16972788, 31730894]; HTR1A [PMID 11356925, 20360387, 20580787]; HTR1B [PMID 11134654, 20360387]; HTR7 [PMID 10720076, 14578406, 19509219, 20360387]; IGF1 [PMID 8168101, 14617632, 16972788, 17157789, 17656051, 17872378 and 16 more]; IGF2 [PMID 8168101, 14617632, 16972788, 17157789, 17872378, 19698761 and 10 more]; IL1B [PMID 8904084, 17709599, 20360387]; IL4 [PMID 12230500, 20360387]; LEP [PMID 11342529, 20360387]; LHB [PMID 6430271, 8168101, 8263139, 14617632, 16972788, 17157789 and 15 more]; LHCGR [PMID 20360387]; NAMPT [PMID 8168101, 14617632, 16972788, 17157789, 17872378, 19698761 and 10 more]; PDE4B [PMID 20360387]; PEBP1 [PMID 20360387, 26670611]; PRL [PMID 2943108, 8168101, 12650681, 14617632, 16972788, 17157789 and 11 more]; PTGER2 [PMID 20360387]; PTGER4 [PMID 20360387]; PTHLH [PMID 10600786, 20360387]; SLC6A2 [PMID 17234900, 20360387]; SLC6A3 [PMID 15764732, 17234900, 20360387].
TFF1 has its state changed by SLC6A4 [PMID 17234900, 20360387]; SST [PMID 20360387, 22056254]; SSTR2 [PMID 20360387, 22056254]; STAR [PMID 12368294, 15863358, 17872378]; SULT1E1 [PMID 8168101, 14617632, 16972788, 17157789, 17872378, 19698761 and 9 more]; TAAR1 [PMID 20360387]; TGFB1 [PMID 8168101, 14617632, 16972788, 17157789, 17872378, 18635743 and 10 more]; TNF [PMID 8168101, 14617632, 16030167, 16972788, 17157789, 17872378 and 10 more]; TSHB [PMID 20360387, 21072367, 21123444]; TSHR [PMID 20360387, 21123444]; VIP [PMID 7733904, 20360387]; VIPR2 [PMID 7733904, 20360387]; WNT5A [PMID 20360387, 20685861].
TFF1 is affected by (20S)-ginsenoside Rh1 [PMID 16204943]; (3-phenoxyphenyl)methanol [PMID 20397420]; 1,1,1-Trichloro-2-(o-chlorophenyl)-2-(p-chlorophenyl)ethane [PMID 8968093, 18700809, 20206645, 22609851, 23478948]; 1,1,1-trichloro-2,2-bis(4-hydroxyphenyl)ethane [PMID 23384675]; 1,2,5,6,9,10-hexabromocyclododecane [PMID 21457653]; 1-(3-(trifluoromethyl)phenyl)piperazine [PMID 23026265]; 1-benzylpiperazine [PMID 23026265]; 14-Deoxy-11,12-didehydroandrographolide [PMID 22101062]; 17alpha-estradiol [PMID 35307500]; 17alpha-ethynylestradiol [PMID 17942748, 35307500]; 17beta-estradiol [PMID 8168101, 8968093, 9166778, 9391166, 10064545, 10073575 and 116 more]; 17beta-hydroxy-5alpha-androstan-3-one [PMID 18275596, 28757136]; 2,2',4,4'-Tetrabromodiphenyl ether [PMID 30796839]; 2,3,7,8-tetrachlorodibenzodioxine [PMID 8168101, 9166778, 9276643, 10620335, 12473173, 19416221 and 6 more]; 2,4,6-tribromophenol [PMID 11879974]; 2,4-Dihydroxybenzophenone [PMID 16183391]; 2,4-dibromophenyl 2,4,6-tribromophenyl ether [PMID 30796839]; 2-(2-amino-3-methoxyphenyl)chromen-4-one [PMID 20206645, 20875696, 30854615]; 27-Hydroxycholesterol [PMID 17872378, 27856279]; 3',5'-cyclic AMP [PMID 20360387]; 3,3',4,4'-tetrachlorobiphenyl [PMID 16972788]; 3,3',5,5'-tetrabromobisphenol A [PMID 11693576, 12753421]; 3,3'-diindolylmethane [PMID 16972788]; 3-methylcholanthrene [PMID 16257430]; 3-phenoxybenzoic acid [PMID 20397420].
TFF1 is affected by 4,4'-dihydroxystilbene [PMID 19496085]; 4-(5,6,7,8-tetrahydroimidazo[1,5-a]pyridin-5-yl)benzonitrile [PMID 15525692]; 4-nonylphenol [PMID 16393665]; 4-tert-butylphenol [PMID 11879974]; 4-tert-octylphenol [PMID 35307500]; 5-aza-2'-deoxycytidine [PMID 17533736, 18264725]; 5-fluorouracil; Arsenic [PMID 33047385]; Arsenic Trioxide [PMID 12014631, 22558281]; Benzyl salicylate [PMID 19338011]; Butylbenzyl phthalate [PMID 35307500]; Butylparaben [PMID 16797915, 17121429, 22562034, 23524099, 29074358]; CGP 52608 [PMID 28238834]; Copper [PMID 20971185]; DDE [PMID 18275596, 20206645]; Enterolactone [PMID 19167446]; Flumetralin [PMID 33352482]; Goe 6976 [PMID 22643241]; Heptachlor epoxide [PMID 16242299]; ICI-164384 [PMID 8968093, 10064545, 16242299]; Indeno[1,2,3-cd]pyrene [PMID 32251684]; Isobavachin [PMID 16892383]; LY294002 [PMID 11424089]; Moxestrol [PMID 14617632]; N(alpha)-methyl-L-tryptophan [PMID 31054353].
TFF1 is affected by N-benzyloxycarbonyl-L-leucyl-L-leucyl-L-leucinal [PMID 19662097]; Nonylphenol [PMID 14709801]; Norethynodrel [PMID 35307500]; PP2 [PMID 25616260]; Resveratrol [PMID 9391166, 14750165, 15149879, 19496085]; Rosiglitazone [PMID 17453334]; S-Adenosyl-L-methionine [PMID 22558281]; SB 203580 [PMID 30854615]; SU6656 [PMID 15528270]; Silver [PMID 29074358]; Tetrachlorobisphenol A [PMID 12753421, 33582643, 36190352]; U0126 [PMID 19427779, 20406620]; adenine [PMID 30854615]; afimoxifene [PMID 14617632, 15072547, 15528270, 16093440, 16514628, 19593637 and 6 more]; alkane [PMID 21990342]; alpha-Zearalanol [PMID 10811566, 11331657]; alpha-mangostin [PMID 24480042]; amphotericin B [PMID 28534445]; arsenite(3-) [PMID 31646340]; atrazine [PMID 25616260, 35307500]; belinostat [PMID 27188386]; benzamide [PMID 17157789]; benzo[a]pyrene [PMID 16972788, 22316170, 23735875, 27901495]; benzyl benzoate [PMID 19338011]; beta-hexachlorocyclohexane [PMID 8968093, 16242299, 20206645].
TFF1 is affected by bifenthrin [PMID 20097460]; biphenyl-4-ol [PMID 12753421]; bisphenol A [PMID 11331657, 11693576, 12429138, 12753421, 14709801, 15525692 and 14 more]; bortezomib [PMID 19662097]; butanal [PMID 26079696]; cadmium atom [PMID 31646340]; calcitriol [PMID 26485663]; captafol [PMID 33352482]; chlordecone [PMID 35307500]; chrysin [PMID 16972788]; copper(II) sulfate [PMID 19549813]; coumestrol [PMID 18310284, 19167446, 22562034, 35307500]; cycloheximide [PMID 15072547, 20875696]; cyclosporin A [PMID 21632981, 25562108]; cyhalothrin [PMID 18419197, 20097460]; cypermethrin [PMID 12396874, 20397420]; cyprodinil [PMID 33352482]; daidzein [PMID 16965913, 23384675]; deoxynivalenol [PMID 30854615, 35588983]; dexamethasone [PMID 15525692]; diarylheptanoid [PMID 19654927]; dibutyl phthalate [PMID 17361019, 21266533, 29074358]; dieldrin; diethylstilbestrol [PMID 10811566, 11331657, 11559547, 15525692, 16452187, 35307500]; dioxygen [PMID 11424089].
TFF1 is affected by docosahexaenoic acid [PMID 23288142]; doxorubicin [PMID 16579640]; endosulfan [PMID 16242299, 23384675]; entinostat [PMID 27188386]; enzacamene [PMID 16183391]; equilin [PMID 22562034]; equol [PMID 16965913]; estriol [PMID 14631847, 14675539, 16009131, 16087863, 22056668, 22562034 and 2 more]; estrogen [PMID 15847785, 21233418]; estrone [PMID 14631847, 14675539, 16009131, 16087863, 22056668, 22562034 and 2 more]; ethylparaben [PMID 35307500]; exemestane [PMID 18677558]; fenvalerate [PMID 10064545, 12396874]; flame retardant [PMID 21457653]; flumethrin [PMID 34142587]; fluorotelomer alcohol [PMID 16393665]; flutolanil [PMID 17904202]; fulvestrant [PMID 9276643, 12473173, 14750165, 15072547, 15525692, 15541416 and 22 more]; genistein [PMID 11331657, 11368622, 15090535, 16474171, 22562034, 23384675 and 2 more]; ginsenoside Re [PMID 16204943]; ginsenoside Rg1 [PMID 16204943]; hexestrol [PMID 35307500]; hydrogen peroxide [PMID 20044591]; icariin [PMID 15541416]; indole-3-methanol [PMID 11110848].
TFF1 is affected by isoprothiolane [PMID 17904202]; isorhamnetin [PMID 14706564]; kaempferol [PMID 14706564, 23384675, 35307500]; ketoconazole [PMID 35307500]; linuron [PMID 35307500]; lipopolysaccharide [PMID 31217279]; lycopene [PMID 16886892]; melatonin [PMID 27551335]; menadione [PMID 20044591]; methoxychlor [PMID 22562034, 35307500]; methylparaben [PMID 16797915, 17121429]; methyltestosterone [PMID 35307500]; nandrolone [PMID 35307500]; ospemifene [PMID 27163517]; oxybenzone [PMID 16183391]; ozone [PMID 23033980]; perfluorobutanesulfonic acid [PMID 33111528]; perfluorobutyric acid [PMID 33111528]; perfluorohexanesulfonic acid [PMID 33111528]; perfluorooctane-1-sulfonic acid [PMID 26234195, 33111528]; perfluorooctanoic acid [PMID 26234195]; perfluoropentanoic acid [PMID 33111528]; permethrin [PMID 12396874, 20397420]; phenothrin [PMID 10064545, 15118252]; phorbol 13-acetate 12-myristate [PMID 10567579, 11424089, 22643241, 23288142, 31217279].
TFF1 is affected by phytoestrogen [PMID 16019205]; polybromobiphenyl [PMID 11693576]; polychlorobiphenyl [PMID 16474171]; progesterone [PMID 17404688, 20660070, 22562034]; propylparaben [PMID 16797915, 22562034]; pyrimethanil [PMID 33352482]; quercetin [PMID 11424089, 14706564, 15090535, 19297429, 21632981, 32530119]; raloxifene hydrochloride [PMID 16202921, 16514628, 21185374, 22476901, 27163517]; reactive oxygen species [PMID 21420390]; reserpine [PMID 35307500]; rottlerin [PMID 11880503, 12720544, 12831855, 14527959, 15681813, 15767261 and 12 more]; royal jelly [PMID 15946813]; silicon dioxide [PMID 25895662]; sodium arsenite [PMID 17350061, 25728338, 28589171, 37682722]; sophoraflavanone B [PMID 16019205]; spironolactone [PMID 35307500]; tamoxifen [PMID 15149724, 17157789, 18310281, 19858209, 20208560, 20406620 and 4 more]; tartrazine [PMID 22562034]; testosterone [PMID 15525692, 22562034]; tetraphene [PMID 22643241, 26377693]; tetrathiomolybdate(2-) [PMID 37290678]; thiram [PMID 15998240]; toxaphene [PMID 9276643, 12473173]; trichostatin A [PMID 17533736, 18264725, 22476901]; triclocarban [PMID 24740835].
TFF1 is affected by triclosan [PMID 24740835]; tris(2-butoxyethyl) phosphate [PMID 29024780]; valproic acid [PMID 19772891, 25979313]; wortmannin [PMID 11424089, 36190352]; xanthohumol [PMID 16019205]; zearalenone [PMID 35588983].
TFF1 is in a complex with AHR; ARNT; CARM1; ESR1; ESRRA; GPS2; HDAC3; NCOA1; NCOA2; NCOA3; NCOR1; NCOR2; NRIP1; RORA.